ASB12: pathway-derived functional interactions
Reactome functional interaction network. Organism: Homo sapiens.

ASB12 is acted on by [catalysis] COPS2, COPS3, COPS4, COPS5, COPS6, COPS7A, COPS7B, COPS8, GPS1.
ASB12 is functionally linked, without direction, to [same complex, shared input] CAND1, CCDC22, COMMD1, DCUN1D1, NEDD8, UBE2F.
ASB12 is functionally linked, without direction, to [same complex] CUL5, ELOB, ELOC, RNF7.